Acyl-ACP formation in an organism that the file does not name
Subsystem of OptFlux repository model iWV1314, a genome-scale metabolic model of an organism that the file does not name. It holds 2 reactions.

1. Acyl-[acp] formation (for phospholipids)
   1.9754 linolenoyl-[acp]_C18H29OSR + 0.5856 palmitoyl-[acp]_C16H31OSR + 0.0144 hexadecenoyl-[acp]_C16H29OSR + 0.0744 octadecatrienoyl-[acp]_C18H29OSR + 0.0543 stearoyl-[acp]_C18H35OSR + 0.4261 oleoyl-[acp]_C18H33OSR → acyl-[acp] (for phospholipids)  (cytosol)

2. Acyl-[acp] formation
   0.6673 linolenoyl-[acp]_C18H29OSR + 0.272 palmitoyl-[acp]_C16H31OSR + 0.0051 hexadecenoyl-[acp]_C16H29OSR + 0.0404 octadecatrienoyl-[acp]_C18H29OSR + 0.0304 stearoyl-[acp]_C18H35OSR + 0.1534 oleoyl-[acp]_C18H33OSR → acyl-[acp]_C3H4OSR2  (cytosol)